Reaction: H+ + NADPH + O2 + Isobutyrophenone <-> H2O + NADP+ + Phenyl isobutyrate (SABIO-RK)
MetaNetX Reaction: MNXR131159

Pseudomonas fluorescens: 4-hydroxyacetophenone monooxygenase (EC 1.14.13.84).
  NADPH + O2 + H+ + Isobutyrophenone => H2O + Phenyl isobutyrate + NADP+; rate law Michaelis-Menten; recombinant; pH 7.5, 30 °C; kcat/Km(Isobutyrophenone) 4600 M^-1 s^-1, Km(Isobutyrophenone) 0.00054 ± 4e-05 M, concentration(NADPH) 0.00025 M, kcat 2.5 ± 0.1 s^-1, concentration(Isobutyrophenone) 0 to 0.0054 M